Pathway figure: Core HIF-1 signaling pathway in THSWD against DR
Paper: Uncovering the protective mechanism of Taohong Siwu decoction against diabetic retinopathy via HIF-1 signaling pathway based on network analysis and experimental validation. Lei Wang, et al. BMC Complement Med Ther. 2020;20:298. PMC7542117, F5
Automatic matches of the figure's words to Homo sapiens gene names (unchecked): TLR4, VHL, CUL2, EPO, TF, TFRC, TK2, LDHA, KEL, SERPINE1, NOS2, VEGFA, FLT1, INS, GAPDH, IGF1R, IGF1

Caption: The core HIF-1 signaling pathway in THSWD against DR. a The KEGG pathway of HIF-1 signaling pathway. The targets of THSWD against DR were labelled as red. b The “herb-ingredient-target” network of HIF-1 signaling pathway. The red square represents herbs in THSWD, the green triangle represents active ingredients of those herbs, and the orange circle represents targets of THSWD against DR. The size of each node represents the correlation degree with other nodes, and the larger the node is, the stronger the correlation is
